Organism: Mus musculus
Source: CORUM
Cell line: brain
Purification: coimmunoprecipitation
Reference: PMID 15347688

Subunits (2):
- Pcdhga1 (protocadherin gamma subfamily A, 1): MCG133388, isoform CRA_t
- Pcdha4 (protocadherin alpha 4): Protocadherin alpha-4 

Complex: Pcdhga1-Pcdha4 complex
The interactions between CNR/Pcdhalpha and Pcdhgamma regulate their surface expression and contribute to the combinatorial diversity of cell recognition proteins in the brain.
Functions: intracellular protein transport; protein targeting; protein transport; protein localization; cell adhesion
